Organism: Arabidopsis thaliana
Source: AGRIS AtRegNet

Activated targets (1):
- VND7 (AT1G71930), vascular related NAC-domain protein 7: direct, PMID 25265867

Regulon: GATA5 regulon
Regulator gene: AT5G66320, GATA transcription factor 5
